Possible Homo sapiens genes, matched automatically to the figure's text: JUN, CD40, CD80, CD86, IL16

Caption: Schematic of proposed mechanism for enhancing antigen‐specific immune response by the CS‐IONzyme‐based influenza vaccine. CS‐IONzyme first enhances the adhesion levels of H1N1 WIV to nasal mucosa after intranasal immunization of CS‐IONzyme‐based influenza vaccine in mice. Next, CS‐IONzyme strongly stimulates nasal epithelial cells (ECs) to secrete chemokine CCL20 via toll‐like receptor (TLR) 2/4 pathway, which recruits more DCs into the submucosal regions to form transepithelial dendrites (TEDs) for H1N1 WIV uptake. After viral capture, DCs gradually reach the phenotypic and functional maturation and then quickly migrate into draining cervical lymph nodes (CLNs) for antigen presentation. Finally, the antigen‐specific immune response is initiated.
Paper: Mucosal Vaccination for Influenza Protection Enhanced by Catalytic Immune‐Adjuvant. Tao Qin, et al. Adv Sci (Weinh). 2020 Sep;7(18):2000771. PMC7509716, Scheme 1
Pathway figure: Proposed mechanism for enhancing antigen‐specific immune response by the CS‐IONzyme‐based influenza vaccine
